# BCE2, dihydrolipoamide branched chain acyltransferase (Arabidopsis thaliana)

Lipid-related gene in the LIPID MAPS Proteome Database (LMP010553). Gene ID 819869. UniProt Q9M7Z1.

Synonyms: DARK INDUCIBLE 3; DIN3; LTA1
EC Number: 2.3.1.168
Summary: dihydrolipoamide branched chain acyltransferase
Catalytic Activity: 2-methylpropanoyl-CoA + enzyme N(6)- (dihydrolipoyl)lysine = CoA + enzyme N(6)-(S-(2- methylpropanoyl)dihydrolipoyl)lysine.
Cofactor: Name=(R)-lipoate; Xref=ChEBI:CHEBI:83088; Evidence={ECO:0000250}; Note=Binds 1 lipoyl cofactor covalently. {ECO:0000250};
Function: The branched-chain alpha-keto dehydrogenase complex catalyzes the overall conversion of alpha-keto acids to acyl-CoA and CO(2). It contains multiple copies of three enzymatic components: branched-chain alpha-keto acid decarboxylase (E1), lipoamide acyltransferase (E2) and lipoamide dehydrogenase (E3). Within this complex, the catalytic function of this enzyme is to accept, and to transfer to coenzyme A, acyl groups that are generated by the branched-chain alpha-keto acid decarboxylase component (By similarity). Required during sugar starvation and acts under the control of a sugar-sensing mechanism involving Ser/Thr kinases and phosphatases. {ECO:0000250, ECO:0000269 PubMed:11080291, ECO:0000269 PubMed:11917081}.
Induction: By dark treatment (at the protein level). Induced by the calmodulin antagonists trifluoperazine and fluphenazine in darkness. Down-regulated by sucrose in a hexokinase dependent manner (at protein level). Up-regulated by Leucine and its derivative alpha-keto acid (KIC). {ECO:0000269 PubMed:10681595, ECO:0000269 PubMed:11080291, ECO:0000269 PubMed:11418132, ECO:0000269 PubMed:11917081, ECO:0000269 PubMed:16100230}.
Similarity: Belongs to the 2-oxoacid dehydrogenase family. {ECO:0000305}.
Similarity: Contains 1 E3-binding domain. {ECO:0000305}.
Similarity: Contains 1 lipoyl-binding domain. {ECO:0000255 PROSITE-ProRule:PRU01066, ECO:0000305}.
Subcellular Location: Mitochondrion matrix {ECO:0000269 PubMed:14671022, ECO:0000269 PubMed:14764908}.
Subunit: Forms a 24-polypeptide structural core with octahedral symmetry. {ECO:0000269 PubMed:10933498}.
Tissue Specificity: Expressed in the non-photosynthetic organs such as siliques, flowers and roots. {ECO:0000269 PubMed:10681595}.
KEGG pathways: Biosynthesis of secondary metabolites; Metabolic pathways
Reactome pathways: Branched-chain amino acid catabolism
GO function: acetyltransferase activity (IDA); dihydrolipoamide branched chain acyltransferase activity (TAS); dihydrolipoyllysine-residue (2-methylpropanoyl)transferase activity (IEA); zinc ion binding (IDA)
GO process: cellular response to sucrose starvation (IEP); fatty acid biosynthetic process (IEA); response to absence of light (IEP); response to sucrose (IEP)
GO component: mitochondrion (IDA)
Domains: 2-oxo acid dehydrogenase, lipoyl-binding site; 2-oxoacid dehydrogenase acyltransferase, catalytic domain; Biotin/lipoyl attachment; Chloramphenicol acetyltransferase-like domain; E3-binding domain; Lipoamide Acyltransferase; Single hybrid motif